Curated chemical-gene interactions, Comparative Toxicogenomics Database (part 3 of 3)
Organism: Homo sapiens

- the compound inhibits the reaction [oxotremorine M results in increased phosphorylation of PXN protein] (PMID 10537051)
- the compound inhibits the reaction [Cisplatin results in increased expression of RAD23B protein] (PMID 21742020)
- [the compound co-treated with Docetaxel] results in decreased expression of RAD50 protein (PMID 20878124)
- the compound promotes the reaction [hydroxyflutamide results in increased phosphorylation of RAF1 protein] (PMID 28163245)
- the compound promotes the reaction [ON123300 results in increased phosphorylation of RAF1 protein] (PMID 24568969)
- the compound inhibits the reaction [Norepinephrine affects the localization of REL protein] (PMID 23114885)
- the compound inhibits the reaction [arsenic trichloride results in increased expression of RIOX2 mRNA] (PMID 24434654)
- the compound inhibits the reaction [[[sodium arsenite results in increased abundance of Arsenic] which co-treated with Benzo(a)pyrene] results in increased phosphorylation of RPS6KB1 protein] (PMID 32802178)
- the compound inhibits the reaction [Phosphatidic Acids results in increased activity of RPS6KB2 protein] (PMID 12087098)
- the compound inhibits the reaction [TNF protein results in increased expression of and results in increased secretion of SERPINE1 protein] (PMID 16458614)
- the compound inhibits the reaction [TNF protein results in increased expression of SERPINE1 mRNA] (PMID 16458614)
- the compound inhibits the reaction [cobaltous chloride results in decreased expression of SERPINH1 mRNA] (PMID 13679210)
- the compound inhibits the reaction [cobaltous chloride results in decreased expression of SERPINH1 protein] (PMID 13679210)
- the compound inhibits the reaction [SIRPA protein inhibits the reaction [Lipopolysaccharides results in increased secretion of TNF protein]] (PMID 12805067)
- the compound promotes the reaction [arsenic disulfide results in decreased expression of SIRT1 protein] (PMID 18298901)
- the compound inhibits the reaction [Carbamazepine promotes the reaction [Tretinoin results in increased expression of SLC5A5 protein]] (PMID 20300827)
- the compound inhibits the reaction [SLC6A3 protein results in increased uptake of Dopamine] (PMID 20875051)
- the compound inhibits the reaction [Etoposide results in increased phosphorylation of SP1 protein] (PMID 17441964)
- the compound promotes the reaction [asiatic acid results in decreased expression of SP1 mRNA] (PMID 38567545)
- the compound promotes the reaction [asiatic acid results in decreased expression of SP1 protein] (PMID 38567545)
- the compound inhibits the reaction [tetrachlorodian results in increased expression of SRF mRNA] (PMID 36190352)
- the compound inhibits the reaction [4-(2-(5,6,7,8-tetrahydro-5,5,8,8-tetramethyl-2-naphthalenyl)-1-propenyl)benzoic acid results in increased activity of STS protein] (PMID 16178010)
- the compound inhibits the reaction [AGN 195183 results in increased activity of STS protein] (PMID 16178010)
- the compound inhibits the reaction [tazarotene results in increased activity of STS protein] (PMID 16178010)
- the compound inhibits the reaction [Tretinoin results in increased activity of STS protein] (PMID 16178010)
- the compound inhibits the reaction [Camptothecin results in increased phosphorylation of TERT protein] (PMID 30851366)
- the compound inhibits the reaction [tetrachlorodian results in increased expression of TFF1 mRNA] (PMID 36190352)
- the compound inhibits the reaction [Arsenic Trioxide results in increased expression of TGIF1 protein] (PMID 21649584)
- the compound binds to and results in decreased activity of THRA protein (PMID 25752796)
- the compound inhibits the reaction [Telmisartan affects the localization of TJP1 protein] (PMID 19252288)
- the compound inhibits the reaction [Telmisartan results in decreased expression of TJP1 mRNA] (PMID 19252288)
- the compound inhibits the reaction [Telmisartan results in decreased expression of TJP1 protein] (PMID 19252288)
- the compound inhibits the reaction [Dieldrin results in increased expression of TNF mRNA] (PMID 31068361)
- the compound inhibits the reaction [2-chloroethyl ethyl sulfide results in increased phosphorylation of TP53 protein] (PMID 19111594)
- the compound inhibits the reaction [3,3'-diindolylmethane results in increased phosphorylation of TP53 protein] (PMID 22290291)
- the compound inhibits the reaction [Asbestos, Serpentine results in increased expression of TP53 protein] (PMID 12676607)
- the compound inhibits the reaction [Asbestos, Serpentine results in increased phosphorylation of TP53 protein] (PMID 12676607)
- the compound inhibits the reaction [Benzo(a)pyrene results in increased phosphorylation of TP53 protein] (PMID 15837074)
- the compound inhibits the reaction [Mustard Gas results in increased expression of TP53 protein] (PMID 22119920)
- the compound inhibits the reaction [Mustard Gas results in increased phosphorylation of TP53 protein] (PMID 22119920)
- the compound inhibits the reaction [Nitric Oxide results in increased phosphorylation of TP53 protein] (PMID 16024610)
- the compound inhibits the reaction [Resveratrol results in increased phosphorylation of TP53 protein] (PMID 17534123)
- the compound inhibits the reaction [spermine nitric oxide complex results in increased phosphorylation of TP53 protein] (PMID 16024610)
- the compound promotes the reaction [arsenic disulfide results in increased expression of and results in increased phosphorylation of TP53 protein] (PMID 18298901)
- the compound results in decreased phosphorylation of and results in decreased expression of TP53 protein (PMID 22290291)
- the compound promotes the reaction [Cisplatin results in increased expression of TP73 protein] (PMID 21214929)
- the compound promotes the reaction [Doxorubicin results in increased expression of TP73 protein] (PMID 21214929)
- the compound inhibits the reaction [Diethylhexyl Phthalate results in increased expression of TRHR protein] (PMID 28065941)
- the compound inhibits the reaction [[formononetin co-treated with Hydrogen Peroxide] results in increased expression of TXNRD1 mRNA] (PMID 34077701)
- [the compound co-treated with 2-(4-morpholinyl)-8-phenyl-4H-1-benzopyran-4-one] results in decreased expression of TYR protein (PMID 28849034)
- benzyloxycarbonylleucyl-leucyl-leucine aldehyde inhibits the reaction [the compound inhibits the reaction [[[sodium arsenite results in increased abundance of Arsenic] which co-treated with Benzo(a)pyrene] results in increased expression of USP7 protein]] (PMID 32802178)
- the compound inhibits the reaction [[[sodium arsenite results in increased abundance of Arsenic] which co-treated with Benzo(a)pyrene] results in increased expression of USP7 protein] (PMID 32802178)
- the compound inhibits the reaction [4-hydroxyestradiol results in increased expression of VEGFA protein] (PMID 15050414)
- the compound inhibits the reaction [4-tert-octylphenol results in increased secretion of VEGFA protein] (PMID 18252963)
- the compound inhibits the reaction [butylbenzyl phthalate results in increased secretion of VEGFA protein] (PMID 18252963)
- the compound inhibits the reaction [cobaltous chloride results in increased expression of VEGFA mRNA] (PMID 13679210)
- the compound inhibits the reaction [cobaltous chloride results in increased expression of VEGFA protein] (PMID 13679210)
- the compound inhibits the reaction [Dieldrin results in increased secretion of VEGFA protein] (PMID 18252963)
- the compound inhibits the reaction [Estradiol results in increased secretion of VEGFA protein] (PMID 18252963)
- the compound inhibits the reaction [Genistein results in increased secretion of VEGFA protein] (PMID 18252963)
- the compound inhibits the reaction [Oxaliplatin results in increased expression of VEGFA protein] (PMID 18790786)
- the compound inhibits the reaction [sodium arsenite results in increased expression of VEGFA protein] (PMID 23968725)
- the compound inhibits the reaction [tetrachlorodian results in increased expression of VEGFA mRNA] (PMID 36190352)
- [the compound co-treated with Docetaxel] results in decreased expression of XRCC5 protein (PMID 20878124)
- [the compound co-treated with Docetaxel] results in decreased expression of XRCC6 protein (PMID 20878124)
- the compound promotes the reaction [Cisplatin results in increased expression of YAP1 protein modified form] (PMID 21214929)
- the compound promotes the reaction [Doxorubicin results in increased expression of YAP1 protein modified form] (PMID 21214929)

Effects on cell and tissue processes:
- the compound inhibits the reaction [4-(N-methyl-N-nitrosamino)-1-(3-pyridyl)-1-butanone results in increased activation of protein kinase B activity], in Lung, Cell Line, Tumor (PMID 28321046)
- the compound inhibits the reaction [bis(4-oxyphenyl)sulfide results in increased activation of protein kinase B activity], in MCF-7 Cells (PMID 27880919)
- the compound inhibits the reaction [INS protein results in increased activation of protein kinase B activity], in MCF-7 Cells (PMID 20936651)
- the compound promotes the reaction [demethoxycurcumin results in increased activation of protein kinase B activity], in Urinary Bladder, Cell Line, Tumor (PMID 34291863)
- the compound results in decreased activation of protein kinase B activity, in Human Umbilical Vein Endothelial Cells (PMID 24107596)
- the compound results in decreased activation of protein kinase B activity, in Urinary Bladder, Cell Line, Tumor (PMID 34291863)
- the compound results in increased activation of protein kinase B activity, in Prostate, Cell Line, Tumor (PMID 28163245)
- the compound results in increased apoptotic DNA fragmentation, in Lung, Cell Line, Tumor (PMID 14755253)
- [the compound co-treated with Doxorubicin] results in increased apoptotic process, in Stomach, Cell Line, Tumor (PMID 31843629)
- the compound inhibits the reaction [Aspirin inhibits the reaction [Etoposide results in increased apoptotic process]], in Hep G2 Cells (PMID 21617849)
- the compound inhibits the reaction [Liraglutide inhibits the reaction [Hydrogen Peroxide results in increased apoptotic process]], in Neurons, Cell Line, Tumor (PMID 31173752)
- the compound inhibits the reaction [Rosiglitazone inhibits the reaction [Glucose results in increased apoptotic process]], in Umbilical Veins, Endothelial Cells, Cell Line (PMID 19767878)
- the compound inhibits the reaction [Selenomethionine results in increased apoptotic process], in Lung, Cell Line, Tumor (PMID 20680277)
- the compound promotes the reaction [1-Methyl-4-phenylpyridinium results in increased apoptotic process], in Neurons, Cell Line, Tumor (PMID 37051183)
- the compound promotes the reaction [Daunorubicin results in increased apoptotic process], in U937 Cells (PMID 10386580)
- the compound promotes the reaction [Docetaxel results in increased apoptotic process], in Lung, Cell Line, Tumor (PMID 20878124)
- the compound promotes the reaction [fludarabine results in increased apoptotic process], in Jurkat Cells (PMID 15850772)
- the compound promotes the reaction [fludarabine results in increased apoptotic process], in U937 Cells (PMID 15850772)
- the compound promotes the reaction [Paclitaxel results in increased apoptotic process], in Ovary, Cell Line, Tumor (PMID 17404021)
- [the compound results in decreased activity of PIK3CA protein] which results in increased apoptotic process, in Lymphocytes, Tumor Cells, Cultured (PMID 15878982)
- the compound results in increased apoptotic process, in Ovary, Cell Line, Tumor (PMID 14755253)
- the compound results in increased apoptotic process, in Neurons, Cell Line, Tumor (PMID 37051183)
- the compound inhibits the reaction [lamellarin D results in increased autophagosome assembly], in HeLa Cells (PMID 34560126)
- [the compound co-treated with Ethanol] results in decreased autophagy, in Mammary Glands, Human, Cell Line, Tumor (PMID 21410490)
- the compound results in decreased autophagy, in U937 Cells (PMID 21410490)
- the compound results in decreased autophagy, in Jurkat Cells (PMID 21410490)
- the compound results in decreased autophagy, in Mammary Glands, Human, Cell Line, Tumor (PMID 21410490)
- the compound inhibits the reaction [4-(N-methyl-N-nitrosamino)-1-(3-pyridyl)-1-butanone results in increased canonical Wnt signaling pathway involved in stem cell proliferation], in Lung, Cell Line, Tumor (PMID 28321046)
- the compound inhibits the reaction [[HBEGF protein binds to and results in increased activity of EGFR protein] which results in increased cell chemotaxis], in NIH 3T3 Cells (PMID 9135143)
- the compound inhibits the reaction [[HBEGF protein binds to and results in increased activity of ERBB4 protein] which results in increased cell chemotaxis], in NIH 3T3 Cells (PMID 9135143)
- the compound promotes the reaction [asiatic acid results in decreased cell chemotaxis], in Bone and Bones, Cell Line, Tumor (PMID 38567545)
- the compound inhibits the reaction [sodium arsenite promotes the reaction [tetrandrine results in decreased cell growth]], in Breast, Cell Line, Tumor (PMID 30123091)
- the compound inhibits the reaction [tetrandrine promotes the reaction [sodium arsenite results in decreased cell growth]], in Breast, Cell Line, Tumor (PMID 30123091)
- the compound promotes the reaction [asiatic acid results in decreased cell migration], in Bone and Bones, Cell Line, Tumor (PMID 38567545)
- [the compound co-treated with 2-(4-morpholinyl)-8-phenyl-4H-1-benzopyran-4-one] inhibits the reaction [palmitoyl glycerol results in decreased cell population proliferation], in A549 Cells (PMID 37466199)
- [the compound co-treated with 2-(4-morpholinyl)-8-phenyl-4H-1-benzopyran-4-one] inhibits the reaction [palmitoyl glycerol results in decreased cell population proliferation], in Lung, Cell Line, Tumor (PMID 37466199)
- the compound inhibits the reaction [ortho-topolin riboside results in decreased cell population proliferation], in A549 Cells (PMID 35066937)
- the compound inhibits the reaction [Tetrachlorodibenzodioxin results in increased cell population proliferation], in Hepatic Stellate Cells, Cell Line (PMID 26860701)
- the compound promotes the reaction [ochratoxin A results in decreased cell population proliferation], in Kidney Tubules, Proximal, Epithelial Cells, Cell Line (PMID 25002221)
- the compound results in decreased cell population proliferation, in Brain, Cell Line, Tumor (PMID 39674444)
- the compound affects the reaction [bisphenol AF affects cellular metabolic process], in MCF-7 Cells (PMID 30590302)
- the compound affects the reaction [gamabufotalin results in decreased cellular metabolic process], in Brain, Astrocytes, Cell Line, Tumor (PMID 31610157)
- [the compound affects the susceptibility to FAS protein] which affects cellular metabolic process, in Hep G2 Cells (PMID 31445927)
- [the compound co-treated with Doxorubicin] results in decreased cellular metabolic process, in Stomach, Cell Line, Tumor (PMID 31843629)
- the compound inhibits the reaction [formononetin inhibits the reaction [Hydrogen Peroxide results in decreased cellular metabolic process]], in Neurons, Cell Line, Tumor (PMID 34077701)
- the compound inhibits the reaction [Liraglutide inhibits the reaction [Hydrogen Peroxide results in decreased cellular metabolic process]], in Neurons, Cell Line, Tumor (PMID 31173752)
- the compound inhibits the reaction [palmitoyl glycerol results in decreased cellular metabolic process], in A549 Cells (PMID 37466199)
- the compound inhibits the reaction [palmitoyl glycerol results in decreased cellular metabolic process], in Lung, Cell Line, Tumor (PMID 37466199)
- the compound promotes the reaction [1-Methyl-4-phenylpyridinium results in decreased cellular metabolic process], in Neurons, Cell Line, Tumor (PMID 37051183)
- the compound promotes the reaction [N-Methyl-3,4-methylenedioxyamphetamine results in decreased cellular metabolic process], in Neurons, Cell Line, Tumor (PMID 32186374)
- the compound results in decreased cellular metabolic process, in Neurons, Cell Line, Tumor (PMID 37051183)
- [the compound results in increased susceptibility to TNF protein] which results in decreased cellular metabolic process, in Hep G2 Cells (PMID 31445927)
- the compound inhibits the reaction [Estradiol inhibits the reaction [APP protein modified form results in decreased chloride transmembrane transporter activity]], in Hippocampus, Neurons, Cells, Cultured (PMID 12527479)
- the compound inhibits the reaction [CYREN protein alternative form results in increased double-strand break repair via nonhomologous end joining] (PMID 24610814)
- the compound inhibits the reaction [Dibutyl Phthalate results in increased endothelial tube formation], in Endothelial Cells, Cell Line (PMID 36089060)
- the compound inhibits the reaction [[palmitoyl glycerol affects mitotic cell cycle process] which results in increased G2/M transition of mitotic cell cycle], in A549 Cells (PMID 37466199)
- the compound inhibits the reaction [[palmitoyl glycerol affects mitotic cell cycle process] which results in increased G2/M transition of mitotic cell cycle], in Lung, Cell Line, Tumor (PMID 37466199)
- the compound inhibits the reaction [4-(N-methyl-N-nitrosamino)-1-(3-pyridyl)-1-butanone results in increased histone H3 acetylation], in A549 Cells (PMID 34784199)
- the compound inhibits the reaction [Codeine results in increased leukocyte degranulation], in Mast Cells, Cell Line (PMID 17441793)
- the compound inhibits the reaction [Codeine results in increased leukocyte degranulation], in Mast Cells, Cells, Cultured (PMID 17441793)
- the compound results in decreased leukocyte migration, in Monocytes, Cell Line, Tumor (PMID 23539630)
- the compound inhibits the reaction [Liraglutide inhibits the reaction [Hydrogen Peroxide results in increased lipid catabolic process]], in Neurons, Cell Line, Tumor (PMID 31173752)
- the compound inhibits the reaction [IGF1 protein results in increased MAPK cascade], in Neurons, Cell Line, Tumor (PMID 12569580)
- [Colforsin co-treated with the compound co-treated with 2-(4-morpholinyl)-8-phenyl-4H-1-benzopyran-4-one] affects melanin biosynthetic process, in Uvea, Melanocytes, Cell Line, Tumor (PMID 28849034)
- [[Colforsin co-treated with the compound co-treated with 2-(4-morpholinyl)-8-phenyl-4H-1-benzopyran-4-one] affects melanin biosynthetic process] which results in decreased abundance of Melanins, in Uvea, Melanocytes, Cell Line, Tumor (PMID 28849034)
- [the compound co-treated with 2-(4-morpholinyl)-8-phenyl-4H-1-benzopyran-4-one] affects melanin biosynthetic process, in Uvea, Melanocytes, Cell Line, Tumor (PMID 28849034)
- [[the compound co-treated with 2-(4-morpholinyl)-8-phenyl-4H-1-benzopyran-4-one] affects melanin biosynthetic process] which results in decreased abundance of Melanins, in Uvea, Melanocytes, Cell Line, Tumor (PMID 28849034)
- the compound inhibits the reaction [[gossypol acetic acid results in increased mitophagy] which results in decreased uptake of mitotracker green FM], in Brain, Cell Line, Tumor (PMID 29938581)
- the compound inhibits the reaction [Dieldrin results in increased ncRNA transcription], in Jurkat Cells (PMID 31068361)
- the compound inhibits the reaction [fucoidan affects negative regulation of cell migration], in Urinary Bladder, Cell Line, Tumor (PMID 24333868)
- [Filipin co-treated with Chlorpromazine co-treated with the compound] results in increased negative regulation of endocytosis, in A549 Cells (PMID 29724254)
- the compound promotes the reaction [NF1 protein results in increased negative regulation of endothelial tube morphogenesis], in Endothelial Cells (PMID 29847659)
- the compound results in increased negative regulation of phosphatidylinositol 3-kinase signaling, in Mammary Glands, Human, Cell Line, Tumor (PMID 30431692, 36190352)
- the compound results in increased negative regulation of protein kinase B signaling, in Mammary Glands, Human, Cell Line, Tumor (PMID 30431692)
- the compound inhibits the reaction [Bongkrekic Acid results in increased neutrophil extracellular trap], in Neutrophils (PMID 39730015)
- the compound inhibits the reaction [bisphenol AF results in increased positive regulation of cell migration], in Mammary Glands, Human, Cell Line, Tumor (PMID 36190352)
- the compound inhibits the reaction [bisphenol A results in increased positive regulation of cell migration], in MDA-MB-231 Cells (PMID 37308018)
- the compound inhibits the reaction [bisphenol P results in increased positive regulation of cell migration], in MDA-MB-231 Cells (PMID 37308018)
- the compound inhibits the reaction [EGF protein results in increased positive regulation of cell migration], in Breast, Cell Line, Tumor (PMID 25856345)
- the compound inhibits the reaction [tetrachlorodian results in increased positive regulation of cell migration], in Mammary Glands, Human, Cell Line, Tumor (PMID 36190352)
- the compound results in decreased positive regulation of cell migration, in Breast, Cell Line, Tumor (PMID 25856345)
- the compound inhibits the reaction [4,4'-bisphenol F results in increased positive regulation of cell population proliferation], in MCF-7 Cells (PMID 30195206)
- the compound inhibits the reaction [bis(4-oxyphenyl)sulfide results in increased positive regulation of cell population proliferation], in MCF-7 Cells (PMID 27880919)
- the compound inhibits the reaction [MIR126 mRNA inhibits the reaction [Hydrogen Peroxide results in decreased positive regulation of cell population proliferation]], in Human Umbilical Vein Endothelial Cells (PMID 24107596)
- the compound promotes the reaction [PIK3R2 protein promotes the reaction [Hydrogen Peroxide results in decreased positive regulation of cell population proliferation]], in Human Umbilical Vein Endothelial Cells (PMID 24107596)
- the compound inhibits the reaction [notoginsenoside R1 results in increased positive regulation of endothelial cell proliferation], in Human Umbilical Vein Endothelial Cells, Cells, Cultured (PMID 25533511)
- the compound inhibits the reaction [EGF protein results in increased positive regulation of ERK1 and ERK2 cascade], in Breast, Cell Line, Tumor (PMID 25856345)
- the compound results in decreased positive regulation of ERK1 and ERK2 cascade, in Breast, Cell Line, Tumor (PMID 25856345)
- the compound inhibits the reaction [SERPINC1 protein results in increased positive regulation of lymphocyte chemotaxis], in Lymphocytes (PMID 11801740)
- the compound inhibits the reaction [SERPINC1 protein results in increased positive regulation of monocyte chemotaxis], in Monocytes (PMID 11801740)
- the compound inhibits the reaction [Tetradecanoylphorbol Acetate affects positive regulation of NF-kappaB transcription factor activity], in MCF-7 Cells (PMID 23288142)
- the compound inhibits the reaction [bisphenol A results in increased positive regulation of nitric oxide biosynthetic process], in Endothelial Cells, Hybrid Cells (PMID 32559890)
- the compound results in decreased positive regulation of phagocytosis, in Monocytes, Cell Line (PMID 17958546)
- the compound inhibits the reaction [EGF protein results in increased positive regulation of protein kinase B signaling], in Breast, Cell Line, Tumor (PMID 25856345)
- the compound inhibits the reaction [fucoidan affects positive regulation of protein kinase B signaling], in Urinary Bladder, Cell Line, Tumor (PMID 24333868)
- the compound results in decreased positive regulation of protein kinase B signaling, in Breast, Cell Line, Tumor (PMID 25856345)
- the compound inhibits the reaction [4,4'-bisphenol F results in increased positive regulation of reactive oxygen species biosynthetic process], in MCF-7 Cells (PMID 30195206)
- the compound inhibits the reaction [4-cresol sulfate results in increased positive regulation of reactive oxygen species biosynthetic process], in Kidney Tubules, Proximal, Cell Line (PMID 23325087)
- the compound inhibits the reaction [[4-cresol sulfate results in increased positive regulation of reactive oxygen species biosynthetic process] which results in increased abundance of Hydrogen Peroxide], in Kidney Tubules, Proximal, Cell Line (PMID 23325087)
- the compound inhibits the reaction [4-(N-methyl-N-nitrosamino)-1-(3-pyridyl)-1-butanone results in increased positive regulation of stem cell proliferation], in Lung, Cell Line, Tumor (PMID 28321046)
- the compound inhibits the reaction [nuciferine inhibits the reaction [[Glucose deficiency co-treated with Oxygen deficiency] results in increased positive regulation of tight junction disassembly]], in Heart, Microvessels, Endothelial Cells, Cell Line (PMID 38528077)
- the compound inhibits the reaction [formononetin promotes the reaction [[Hydrogen Peroxide affects protein import into nucleus] which results in increased import of NFE2L2 protein]], in Neurons, Cell Line, Tumor (PMID 34077701)
- the compound inhibits the reaction [Cadmium Chloride affects protein kinase B signaling], in Kidney Tubules, Epithelial Cells, Cell Line, Transformed (PMID 23673518)
- the compound inhibits the reaction [FTY 720P results in decreased P-type sodium:potassium-exchanging transporter activity], in Caco-2 Cells (PMID 35946054)
- the compound inhibits the reaction [Tetradecanoylphorbol Acetate results in decreased P-type sodium:potassium-exchanging transporter activity], in Caco-2 Cells (PMID 35946054)
- the compound inhibits the reaction [anthophyllite results in increased reactive oxygen species biosynthetic process], in Leukocytes (PMID 11896666)
- the compound inhibits the reaction [bisphenol AF results in increased reactive oxygen species biosynthetic process], in MCF-7 Cells, Intracellular Space (PMID 30590302)
- the compound inhibits the reaction [formononetin inhibits the reaction [[Hydrogen Peroxide affects reactive oxygen species metabolic process] which results in increased abundance of Reactive Oxygen Species]], in Neurons, Cell Line, Tumor, Intracellular Space (PMID 34077701)
- the compound inhibits the reaction [tetrachlorodian affects regulation of cell population proliferation], in MCF-7 Cells (PMID 33582643)
- the compound inhibits the reaction [tetrachlorodian affects regulation of cell population proliferation], in Breast (PMID 33582643)
- the compound inhibits the reaction [Ethanol results in decreased regulation of mitochondrial membrane potential], in U937 Cells (PMID 21410490)
- the compound inhibits the reaction [Ethanol results in decreased regulation of mitochondrial membrane potential], in Jurkat Cells (PMID 21410490)
- the compound inhibits the reaction [Camptothecin results in increased telomerase activity], in Prostate, Cell Line, Tumor (PMID 30851366)
- the compound inhibits the reaction [diallyl disulfide results in increased vasculogenesis], in Endothelial Cells, Stem Cells (PMID 23663050)
- the compound inhibits the reaction [diallyl trisulfide results in increased vasculogenesis], in Endothelial Cells, Stem Cells (PMID 23663050)

Compound: Wortmannin (MeSH D000077191)
